MNXR136853: enoyl-coa hydratase (c14:1(c5))

Reaction: cis-3-hydroxytetradec-4-enoyl-coa = trans,cis-tetradec-2,4-enoyl-coa + H2O
Not balanced or not checked.

The same reaction in each source database:
- ModelSEED rxn12267 (enoyl-coa hydratase (c14:1(c5)); C14:1(C5)-2ENOYLCOA-HYDRATASE-RXN): H2O + trans,cis-tetradec-2,4-enoyl-coa = cis-3-hydroxytetradec-4-enoyl-coa
